The Human Papilloma Virus type 16 (HPV16) L2 Viroporin (L2 Viroporin) Family (TC 1.A.86)
============================================================

Transporter Classification Database family. Class 1: Channels/Pores; subclass 1.A: α-Type Channels. 4 transport systems.

1.A.86.1.1  The human papilloma virus type 16 (HPV16) L2 capsid protein of 99aas. It mediates virion endosomal escape and transport of the viral capsid to the nucleus (Bronnimann et al., 2013). Retromer (TC# 9.A.3 and 9.A.63) stabilizes transient membrane insertion of L2 capsid protein during retrograde entry of human papillomavirus (Xie et al. 2021).
  Example: L2 of HPV16 (P03107) [Viruses]
  Protein: L2 (P03107) - Minor capsid protein L2 - Human papillomavirus type 16 - 1 TMS - Virion

1.A.86.1.2  L2 protein of 187 aas of human papilloma virus (Campos 2017).
  Example: L2 protein of human papilloma virus
  Protein: L7X3C2 - L2 protein - Human papillomavirus - 1 TMS

1.A.86.1.3  The L2 protein of 533 aas and 1 TMS.
  Example: The L2 protein of Fulmarus glacialis papillomavirus 1
  Protein: AHV82118.1 - L2 - Fulmarus glacialis papillomavirus 1 - 1 TMS

1.A.86.1.4  Late protein L2 of 155 aas.
  Example: L2 of Chlamydia trachomatis
  Protein: CRH77963.1 - Late Protein L2 - Chlamydia trachomatis